Left side:
- N-(hexanoyl)-L-tryptophan [N-(hexanoyl)-L-tryptophan(1-)]: CHEBI:747650; formula C17H21N2O3, charge -1
- ATP [ATP(4−)]: CHEBI:30616; formula C10H12N5O13P3, charge -4; SMILES Nc1ncnc2c1ncn2[C@@H]1O[C@H](COP(=O)([O-])OP(=O)([O-])OP(=O)([O-])[O-])[C@@H](O)[C@H]1O
Right side:
- 2-pentyl-4-[(1H-indol-3-yl)methyl]-4,5-dihydro-1,3-oxazol-5-one [2-pentyl‐4-[(1H-indol-3-yl)methyl]-4,5-dihydro‐1,3-oxazol‐5-one]: CHEBI:747703; formula C17H20N2O2, charge 0
- AMP [adenosine 5'-monophosphate(2−)]: CHEBI:456215; formula C10H12N5O7P, charge -2; SMILES Nc1ncnc2c1ncn2[C@@H]1O[C@H](COP(=O)([O-])[O-])[C@@H](O)[C@H]1O
- diphosphate [diphosphate(3−)]: CHEBI:33019; formula HO7P2, charge -3; SMILES O=P([O-])([O-])OP(=O)([O-])O
Status: approved, chemically balanced.

Literature: PMID:41429352

These participants make up RHEA:88531: N-(hexanoyl)-L-tryptophan + ATP = 2-pentyl-4-[(1H-indol-3-yl)methyl]-4,5-dihydro-1,3-oxazol-5-one + AMP + diphosphate
Specific form of: an N-(fatty acyl)-L-tryptophan + ATP = 2-alkyl-4-[(1H-indol-3-yl)methyl]-4,5-dihydro-1,3-oxazol-5-one + AMP + diphosphate (RHEA:88275)
